Data on one enzyme class from the literature (BRENDA)
Reaction: UDP-MurNAc-L-alanyl-gamma-D-glutamyl-L-lysyl-D-alanyl-D-alanine + L-alanyl-tRNA = UDP-MurNAc-L-alanyl-gamma-D-glutamyl-L-lysyl(N6-L-alanyl)-D-alanyl-D-alanine + tRNA

Cressina, E.; Lloyd, A.J.; De Pascale, G.; Mok, B.J.; Caddick, S.; Roper, D.I.; Dowson, C.G.; Bugg, T.D.H. Inhibition of tRNA-dependent ligase MurM from Streptococcus pneumoniae by phosphonate and sulfonamide inhibitors (2009), Bioorg. Med. Chem., 17, 3443-3455.
Organisms: Streptococcus pneumoniae
Substrates and products: ditrans,ocatacis-undecaprenyl diphosphoryl (GlcNAc-beta-(1->4))MurNAc-L-alanyl-gamma-D-glutamyl-L-lysyl-D-alanyl-D-alanine + L-Ala-tRNa -> ditrans,ocatacis-undecaprenyl diphosphoryl (GlcNAc-beta-(1->4))MurNAc-L-alanyl-gamma-D-glutamyl-L-lysyl(N6-L-alanyl)-D-alanyl-D-alanine + tRNA
Inhibitors (-): 2'-(1-amino ethyl phosphonyl) adenosine (1 mM, 55% inhibition); 3'-(1-amino ethyl phosphonyl) 2'-deoxyadenosine (1 mM, 95% inhibition)
IC50: 0.1 mM for 3'-(1-amino ethyl phosphonyl) 2'-deoxyadenosine (pH 6.8, 37°C); 0.78 mM for 2'-(1-amino ethyl phosphonyl) adenosine (pH 6.8, 37°C)

Filipe, s.R.; Pinho, M.G.; Tomasz, A. Characterization of the murMN operon involved in the synthesis of branched peptidoglycan peptides in Streptococcus pneumoniae (2000), J. Biol. Chem., 275, 27768-27774.
Organisms: Streptococcus pneumoniae, Streptococcus pneumoniae Pen6, Streptococcus pneumoniae R36A
Function: physiological function (allelic replacement of the mosaic murM gene of strain Pen6 with murM of the penicillin-susceptible laboratory strain R36A causes enrichment of the peptidoglycan in linear muropeptides) [Streptococcus pneumoniae]; physiological function (inactivation of the murMN operon by insertion duplication mutagenesis does not cause any significant change in growth rate of the cultures, but leads to the disappearance of all branched muropeptide monomers and dimers accompanied by a parallel increase in the percentage of linear structured stem peptides and in the appearance of novel peptide structures. Allelic replacement of the mosaic murM gene of strain Pen6 with murM of the penicillin-susceptible laboratory strain R36A causes enrichment of the peptidoglycan in linear muropeptides) [Streptococcus pneumoniae]

Filipe, S.R.; Severina, E.; Tomasz, A. Functional analysis of Streptococcus pneumoniae MurM reveals the region responsible for its specificity in the synthesis of branched cell wall peptides (2001), J. Biol. Chem., 276, 39618-39628.
Organisms: Streptococcus pneumoniae
Substrates and products: a 30-amino acid long sequence within the MurM protein is the main determinant of the specificity of the reaction, the addition of alanine versus serine
Function: physiological function (the muropeptide composition of the pneumococcal cell walls is determined by the particular murM allele carried by the cells. After cloning of different murM alleles from several penicillin-resistant Streptococcus pneumoniae strains, each with a characteristic branched peptide pattern, and transformation into the penicillin-susceptible laboratory strain R36A, all transformants remain penicillin-susceptible, their cell wall composition changing in directions corresponding to the muropeptide pattern of the strain from which the murM allele is derived)

Lloyd, A.J.; Gilbey, A.M.; Blewett, A.M.; De Pascale, G.; El Zoeiby, A.; Levesque, R.C.; Catherwood, A.C.; Tomasz, A.; Bugg, T.D.H.; Roper, D.I.; Dowson, C.G. Characterization of tRNA-dependent peptide bond formation by MurM in the synthesis of Streptococcus pneumoniae peptidoglycan (2008), J. Biol. Chem., 283, 6402-6417.
Organisms: Streptococcus pneumoniae, Streptococcus pneumoniae 159, Streptococcus pneumoniae Pn16
Substrates and products: ditrans,ocatacis-undecaprenyl diphosphoryl MurNAc-L-alanyl-gamma-D-glutamyl-L-lysyl-D-alanyl-D-alanine + L-alanyl-tRNA -> ? + tRNA (i.e. lipid I) [Streptococcus pneumoniae, Streptococcus pneumoniae 159, Streptococcus pneumoniae Pn16]; ditrans,ocatacis-undecaprenyl diphosphoryl MurNAc-L-alanyl-gamma-D-glutamyl-L-lysyl-D-alanyl-D-alanyl-L-alanyl-gamma-D-glutamyl-L-lysine + alanyl-tRNA -> ? + tRNA [Streptococcus pneumoniae, Streptococcus pneumoniae 159, Streptococcus pneumoniae Pn16]; differing stem peptide structures of penicillin-resistant strain 159 and penicillin-susceptible strain Pn16 are caused by the profoundly greater catalytic efficiency of MurM159 compared with MurMPn16 brought about by sequence variation between these enzymes and, to a lesser extent, differences in the in vivo tRNAAla:tRNASer ratio in strains 159 and Pn16. Enzyme MurM additionally recognizes the acceptor stem and/or the TPSIC loop stem of the tRNAAla [Streptococcus pneumoniae, Streptococcus pneumoniae 159, Streptococcus pneumoniae Pn16]; MurM acts during the lipid-linked stages of peptidoglycan synthesis.The D-alanyl-D-alanine of the stem peptide and the lipid II N-acetylglucosaminyl group are not essential for substrate recognition. epsilon-Carboxylation of the lysine of the stem peptide is not tolerated. Differing stem peptide structures of penicillin-resistant strain 159 and penicillin-susceptible strain Pn16 are caused by the profoundly greater catalytic efficiency of MurM159 compared with MurMPn16 brought about by sequence variation between these enzymes and, to a lesser extent, differences in the in vivo tRNAAla:tRNASer ratio in strains 159 and Pn16. Enzyme MurM additionally recognizes the acceptor stem and/or the TPSIC loop stem of the tRNAAla [Streptococcus pneumoniae, Streptococcus pneumoniae 159, Streptococcus pneumoniae Pn16]; UDP-MurNAc-L-alanyl-gamma-D-glutamyl-L-lysyl-D-alanyl-D-alanine + L-alanyl-tRNA -> UDP-MurNAc-L-alanyl-gamma-D-glutamyl-L-lysyl(N6-L-alanyl)-D-alanyl-D-alanine + tRNA (in vivo and in vitro, in the presence of the appropriate acyl-tRNA, MurM alanylates the peptidoglycan-amino group of the stem peptide lysine in preference to its serylation) [Streptococcus pneumoniae, Streptococcus pneumoniae 159, Streptococcus pneumoniae Pn16]; UDP-MurNAc-L-alanyl-gamma-D-glutamyl-L-lysyl-D-alanyl-D-alanine + L-alanyl-tRNA -> UDP-MurNAc-L-alanyl-gamma-D-glutamyl-L-lysyl(N6-L-alanyl)-D-alanyl-D-alanine + tRNA (MurMPn16 of penicillin-susceptible strain Pn16 supports serylation more than alanylation both in vivo and in vitro) [Streptococcus pneumoniae]; UDP-MurNAc-L-alanyl-gamma-D-glutamyl-L-lysyl-D-alanyl-D-alanine + L-seryl-tRNA -> UDP-MurNAc-L-alanyl-gamma-D-glutamyl-L-lysyl(N6-L-seryl)-D-alanyl-D-alanine + tRNA (in vivo and in vitro, in the presence of the appropriate acyl-tRNA, MurM alanylates the peptidoglycan-amino group of the stem peptide lysine in preference to its serylation) [Streptococcus pneumoniae]; UDP-MurNAc-L-alanyl-gamma-D-glutamyl-L-lysyl-D-alanyl-D-alanine + L-seryl-tRNA -> UDP-MurNAc-L-alanyl-gamma-D-glutamyl-L-lysyl(N6-L-seryl)-D-alanyl-D-alanine + tRNA (MurMPn16 of penicillin-susceptible strain Pn16 supports serylation more than alanylation both in vivo and in vitro) [Streptococcus pneumoniae]
KM: 0.00021 mM for L-alanyl-tRNA (pH 7.6, 37°C) [Streptococcus pneumoniae]; 0.031 mM for ditrans,ocatacis-undecaprenyl diphosphoryl MurNAc-L-alanyl-gamma-D-glutamyl-L-lysyl-D-alanyl-D-alanyl-L-alanyl-gamma-D-glutamyl-L-lysine (pH 7.6, 37°C) [Streptococcus pneumoniae]; 0.035 mM for UDP-MurNAc-L-alanyl-gamma-D-glutamyl-L-lysyl-D-alanyl-D-alanine (pH 7.6, 37°C) [Streptococcus pneumoniae]; 0.037 mM for ditrans,ocatacis-undecaprenyl diphosphoryl MurNAc-L-alanyl-gamma-D-glutamyl-L-lysyl-D-alanyl-D-alanine (pH 7.6, 37°C) [Streptococcus pneumoniae]; 0.237 mM for UDP-MurNAc-L-alanyl-gamma-D-glutamyl-L-lysyl(N6-L-alanyl)-D-alanyl-D-alanine (pH 7.6, 37°C) [Streptococcus pneumoniae]
kcat: 0.0031 s-1 for UDP-MurNAc-L-alanyl-gamma-D-glutamyl-L-lysyl(N6-L-alanyl)-D-alanyl-D-alanine (pH 7.6, 37°C) [Streptococcus pneumoniae]; 0.0157 s-1 for ditrans,ocatacis-undecaprenyl diphosphoryl MurNAc-L-alanyl-gamma-D-glutamyl-L-lysyl-D-alanyl-D-alanyl-L-alanyl-gamma-D-glutamyl-L-lysine (pH 7.6, 37°C) [Streptococcus pneumoniae]; 0.017 s-1 for ditrans,ocatacis-undecaprenyl diphosphoryl MurNAc-L-alanyl-gamma-D-glutamyl-L-lysyl-D-alanyl-D-alanine (pH 7.6, 37°C) [Streptococcus pneumoniae]; 0.021 s-1 for L-alanyl-tRNA (pH 7.6, 37°C) [Streptococcus pneumoniae]; 0.033 s-1 for UDP-MurNAc-L-alanyl-gamma-D-glutamyl-L-lysyl-D-alanyl-D-alanine (pH 7.6, 37°C) [Streptococcus pneumoniae]
kcat/KM: 0.013 mM-1 s-1 for UDP-MurNAc-L-alanyl-gamma-D-glutamyl-L-lysyl(N6-L-alanyl)-D-alanyl-D-alanine (pH 7.6, 37°C) [Streptococcus pneumoniae]; 0.1 mM-1 s-1 for L-alanyl-tRNA (pH 7.6, 37°C) [Streptococcus pneumoniae]; 0.205 mM-1 s-1 for ditrans,ocatacis-undecaprenyl diphosphoryl MurNAc-L-alanyl-gamma-D-glutamyl-L-lysyl-D-alanyl-D-alanine (pH 7.6, 37°C) [Streptococcus pneumoniae]; 0.46 mM-1 s-1 for ditrans,ocatacis-undecaprenyl diphosphoryl MurNAc-L-alanyl-gamma-D-glutamyl-L-lysyl-D-alanyl-D-alanyl-L-alanyl-gamma-D-glutamyl-L-lysine (pH 7.6, 37°C) [Streptococcus pneumoniae]; 0.948 mM-1 s-1 for UDP-MurNAc-L-alanyl-gamma-D-glutamyl-L-lysyl-D-alanyl-D-alanine (pH 7.6, 37°C) [Streptococcus pneumoniae]
Specific activity: 0.172 µmol/min/mg (substrate L-alanyl-tRNA from penicillin-susceptible strain Pn16, pH 7.6, 37°C) [Streptococcus pneumoniae]; 0.175 µmol/min/mg (substrate L-alanyl-tRNA from penicillin-resistant strain 159, pH 7.6, 37°C) [Streptococcus pneumoniae]; 0.247 µmol/min/mg (substrate L-seryl-tRNA from penicillin-resistant strain 159, pH 7.6, 37°C) [Streptococcus pneumoniae]; 0.28 µmol/min/mg (substrate L-seryl-tRNA from penicillin-resistant strain 159, pH 7.6, 37°C) [Streptococcus pneumoniae]; 0.31 µmol/min/mg (substrate L-seryl-tRNA from penicillin-susceptible strain Pn16, pH 7.6, 37°C) [Streptococcus pneumoniae]; 0.37 µmol/min/mg (substrate L-seryl-tRNA from penicillin-susceptible strain Pn16, pH 7.6, 37°C) [Streptococcus pneumoniae]; 1.92 µmol/min/mg (substrate L-alanyl-tRNA from penicillin-resistant strain 159, pH 7.6, 37°C) [Streptococcus pneumoniae]; 2.09 µmol/min/mg (substrate L-alanyl-tRNA from penicillin-susceptible strain Pn16, pH 7.6, 37°C) [Streptococcus pneumoniae]
Function: physiological function (adds L-serine or L-alanine as the first amino acid of a dipeptide branch to the stem peptide lysine of the pneumococcal peptidoglycan. MurM activity is essential for clinical pneumococcal penicillin resistance) [Streptococcus pneumoniae]
Cloning: expression in Escherichia coli [Streptococcus pneumoniae]
Purification: His-tagged recombinant protein [Streptococcus pneumoniae]

Enzyme: EC 2.3.2.B1: lipid II:alanine alanyl transferase.
Class: Transferases > Acyltransferases > Aminoacyltransferases
Filipe 2000, Protein: murM (Q9K307), murM (Q9L447) (murM (Q9K307): penicillin-resistant strain; murM (Q9L447): penicillin-susceptible strain) [Streptococcus pneumoniae]; murM (Q9K307) (penicillin-resistant strain) [Streptococcus pneumoniae Pen6]; murM (Q9L447) (penicillin-susceptible strain) [Streptococcus pneumoniae R36A]
Filipe 2001, Protein: murM (Q9L447)
Lloyd 2008, Protein: penicillin-resistant strain; penicillin-susceptible strain [Streptococcus pneumoniae]; penicillin-resistant strain [Streptococcus pneumoniae 159]; penicillin-susceptible strain [Streptococcus pneumoniae Pn16]